MetaCyc pathway: 3-phenylpropanoate degradation

12 reactions in ModelSEED biochemistry, ordered through shared intermediates.

1. rxn20688 | R241-RXN.c | ATP + CoA + Phenylpropanoate <=> PPi + AMP + 3-phenylpropionyl-CoA | dG'0 -2.8 +/- 0.4 kcal/mol (eQuilibrator)
2. rxn20689 | R242-RXN.c | 3-phenylpropionyl-CoA <=> 2 H+ + Cinnamoyl-CoAs | dG'0 2.0 +/- 0.5 kcal/mol (eQuilibrator)
3. rxn20690 | R243-RXN.c | H2O + Cinnamoyl-CoAs <=> Hydroxycinnamoyl-CoA | dG'0 -0.6 +/- 0.4 kcal/mol (eQuilibrator)
4. rxn20692 | R244-RXN.c | NAD + Hydroxycinnamoyl-CoA <=> NADH + H+ + Benzoyl acetyl-CoA | dG'0 6.4 +/- 0.3 kcal/mol (eQuilibrator)
5. rxn03796 | R05506 | CoA + Benzoyl acetyl-CoA <=> Acetyl-CoA + Benzoyl-CoA | EC 2.3.1.-, 2.3.1.16; dG'0 -7.4 +/- 0.4 kcal/mol (eQuilibrator)
6. rxn01771 | benzoyl-CoA,NADPH:oxygen oxidoreductase (3-hydroxylating) | NADPH + O2 + H+ + Benzoyl-CoA => H2O + NADP + 3-Hydroxybenzoyl-CoA | EC 1.14.13.58
7. rxn20693 | R246-RXN.c | O2 + H+ + 3-Hydroxybenzoyl-CoA => CoA + Gentisate
8. rxn01919 | Gentisate:oxygen 1,2-oxidoreductase (decyclizing) | O2 + Gentisate => H+ + Maleylpyruvate | EC 1.13.11.4
9. rxn02728 | 3-Maleylpyruvate cis-trans-isomerase | Maleylpyruvate <=> 3-Fumarylpyruvate | EC 5.2.1.2, 5.2.1.4; dG'0 -0.0 +/- 0.0 kcal/mol (eQuilibrator)
10. rxn00801 | 3-fumarylpyruvate fumarylhydrolase | H2O + 3-Fumarylpyruvate => Pyruvate + H+ + Fumarate | EC 3.7.1.-, 3.7.1.20, 3.7.1.5
11. rxn44817 | unnamed reaction | Acceptor + 3-phenylpropionyl-CoA <=> Cinnamoyl-CoAs + Donor-H2
12. rxn47117 | unnamed reaction | O2 + 3-Hydroxybenzoyl-CoA + Donor-H2 <=> CoA + H+ + Gentisate + Acceptor

Classes: Phenolic Compound Degradation; Aromatic Compound Degradation; Degradation/Utilization/Assimilation

Contains: gentisate degradation I